Flux maps illustrating differences in metabolic pathways
Identification of Functional Differences in Metabolic Networks Using Comparative Genomics and Constraint-Based Models. Joshua J. Hamilton, et al. PLoS One. 2012;7(4):e34670. PMC3359066, Figure 4

The text above each map indicates the pathway responsible for the phenotypic difference, the phenotype with which the strategy is associated, and the gene deletion for which the phenotype occurs. (A–B) Schematic views of the flux distributions associated with the indicated gene deletion set. Metabolites are represented in plain text. Metabolic transformations are indicated via arrows, with thicker arrows indicating higher flux. In some instances, multiple transformations are combined into a single dashed arrow or lumped into a subsystem. Subsystems are indicated by plain text enclosed in a grey rectangle. Fluxes active in the iAF1260 network are in red, fluxes active in the iJR904 network are in blue, and inactive fluxes are in grey. If gene (reaction) deletions occur in the fermentation pathway, they are indicated by black ‘X’s. Fluxes crossing the dashed boundary indicate transport to the extracellular environment. Metabolite abbreviations: 12 ppd, 1,2-propanediol; 2aobut, L-2-Amino-3-oxobutanoate; actp, acetyl phosphate; athr, allo-threonine. All other abbreviations match those used in the iSyp611 metabolic model (see ).

Text mining of the figure suggests these Homo sapiens genes: ADCY9, THRA, ADCY4, ADCY8, ADCY7, PAEP, OTOR, THRB, MAL, UBR5, ADCY5, ADCY6, ADCY10, ADCY3, ADCY1, ADCY2
